Pathway figure: Illustration diagram showing the role of DAO in muscle cell behavior and signaling pathways
Paper: Excessive DAO inhibits myoblast migration, leading to impaired myotube fusion and muscle strength decline by reducing ECM. Xiang Liu, et al. Front Bioeng Biotechnol. 2025;13(NA). PMC12598007, F5
Text mining of the figure suggests these Homo sapiens genes: DAO, FBLN1, RHOA
Text mining of the figure suggests these Mus musculus genes: Dao, Fbln1, Rhoa

Caption: The illustration diagram showing the role of DAO in muscle cell behavior and signaling pathways. Mechanical stimulation activates Fbln1 in the extracellular matrix (ECM), which influences cell adhesion and migration through integrin receptors on the cell membrane. The binding of Fbln1 to integrins triggers the activation of Focal Adhesion Kinase (FAK). Once activated, FAK phosphorylates and recruits downstream effectors like RhoA/ROCK, leading to cytoskeletal rearrangements and mechanical signal transduction. These processes are crucial for maintaining mechanical stability, cell adhesion, migration, and differentiation, ultimately affecting muscle cell fusion and function. But when DAO combined and inhibite the function of Fbln1, the whole mechanical conduction pathway is disturbed
